EC 2.7.7.53: ATP adenylyltransferase

Other names: AP-4-A phosphorylase; bis(5'-nucleosyl)-tetraphosphate phosphorylase (NDP-forming); diadenosine 5',5'''-P(1),P(4)-tetraphosphate phosphorylase; diadenosinetetraphosphate alphabeta-phosphorylase
Class: Transferases (EC 2.-.-.-) > Transferring phosphorus-containing groups (EC 2.7.-.-) > Nucleotidyltransferases (EC 2.7.7.-)
Reaction catalysed:
- ADP + ATP + H(+) = P(1),P(4)-bis(5'-adenosyl) tetraphosphate + phosphate
Rhea reactions: ADP + ATP + H(+) = P(1),P(4)-bis(5'-adenosyl) tetraphosphate + phosphate (RHEA:16577)
Comments:
- GTP and adenosine tetraphosphate can also act as adenylyl acceptors.
Cofactors recorded on its proteins: a divalent metal cation (4), Mn(2+) (1), Co(2+) (1), Ca(2+) (1), Mg(2+) (1)

Swiss-Prot proteins (5 in 4 organisms):
- Kluyveromyces lactis (strain ATCC 8585 / CBS 2359 / DSM 70799 / NBRC 1267 / NRRL Y-1140 / WM37) (Yeast) (Candida sphaerica): APA2 (P49348)
- Mycobacterium tuberculosis (strain ATCC 25618 / H37Rv): Rv2613c (P9WMK9)
- Mycobacterium tuberculosis (strain CDC 1551 / Oshkosh): MT2688 (P9WMK8)
- Saccharomyces cerevisiae (strain ATCC 204508 / S288c) (Baker's yeast): APA1 (P16550), APA2 (P22108)
